Pathway: lipopolysaccharide biosynthesis
Organism: Escherichia coli O127:H6 (strain E2348/69 / EPEC)

Class: Bacterial outer membrane biogenesis

Member: Bifunctional polymyxin resistance protein ArnA, gene arnA (E2348C_2399), UniProt B7UFR7, EC 2.1.2.13, 1.1.1.305
  UDP-alpha-D-glucuronate + NAD(+) = UDP-beta-L-threo-pentopyranos-4-ulose + CO2 + NADH [RHEA:24702]
  UDP-4-amino-4-deoxy-beta-L-arabinose + (6R)-10-formyltetrahydrofolate = UDP-4-deoxy-4-formamido-beta-L-arabinose + (6S)-5,6,7,8-tetrahydrofolate + H(+) [RHEA:24706]
  Function: Bifunctional enzyme that catalyzes the oxidative decarboxylation of UDP-glucuronic acid (UDP-GlcUA) to UDP-4-keto-arabinose (UDP-Ara4O) and the addition of a formyl group to UDP-4-amino-4-deoxy-L-arabinose (UDP-L-Ara4N) to form UDP-L-4-formamido-arabinose (UDP-L-Ara4FN). The modified arabinose is attached to lipid A and is required for resistance to polymyxin and cationic antimicrobial peptides.
  Evidence for the pathway: by sequence model
Member: UDP-4-amino-4-deoxy-L-arabinose--oxoglutarate aminotransferase, gene arnB (E2348C_2397), UniProt B7UFR5, EC 2.6.1.87
  UDP-4-amino-4-deoxy-beta-L-arabinose + 2-oxoglutarate = UDP-beta-L-threo-pentopyranos-4-ulose + L-glutamate [RHEA:24710]
  Cofactors: pyridoxal 5'-phosphate
  Function: Catalyzes the conversion of UDP-4-keto-arabinose (UDP-Ara4O) to UDP-4-amino-4-deoxy-L-arabinose (UDP-L-Ara4N). The modified arabinose is attached to lipid A and is required for resistance to polymyxin and cationic antimicrobial peptides.
  Evidence for the pathway: by sequence model
Member: Undecaprenyl-phosphate 4-deoxy-4-formamido-L-arabinose transferase, gene arnC (E2348C_2398), UniProt B7UFR6, EC 2.4.2.53
  UDP-4-deoxy-4-formamido-beta-L-arabinose + di-trans,octa-cis-undecaprenyl phosphate = 4-deoxy-4-formamido-alpha-L-arabinopyranosyl di-trans,octa-cis-undecaprenyl phosphate + UDP [RHEA:27722]
  Location: Cell inner membrane; Multi-pass membrane protein
  Evidence for the pathway: by sequence model
Member: Probable 4-deoxy-4-formamido-L-arabinose-phosphoundecaprenol deformylase ArnD, gene arnD (E2348C_2400), UniProt B7UFR8, EC 3.5.1.n3
  4-deoxy-4-formamido-alpha-L-arabinopyranosyl di-trans,octa-cis-undecaprenyl phosphate + H2O = 4-amino-4-deoxy-alpha-L-arabinopyranosyl di-trans,octa-cis-undecaprenyl phosphate + formate [RHEA:27734]
  Function: Catalyzes the deformylation of 4-deoxy-4-formamido-L-arabinose-phosphoundecaprenol to 4-amino-4-deoxy-L-arabinose-phosphoundecaprenol. The modified arabinose is attached to lipid A and is required for resistance to polymyxin and cationic antimicrobial peptides.
  Evidence for the pathway: by sequence model
Member: Probable 4-amino-4-deoxy-L-arabinose-phosphoundecaprenol flippase subunit ArnE, gene arnE (E2348C_2402), UniProt B7UFS0
  Location: Cell inner membrane; Multi-pass membrane protein
  Function: Translocates 4-amino-4-deoxy-L-arabinose-phosphoundecaprenol (alpha-L-Ara4N-phosphoundecaprenol) from the cytoplasmic to the periplasmic side of the inner membrane.
  Evidence for the pathway: by sequence model
Member: Probable 4-amino-4-deoxy-L-arabinose-phosphoundecaprenol flippase subunit ArnF, gene arnF (E2348C_2403), UniProt B7UFS1
  Location: Cell inner membrane; Multi-pass membrane protein
  Function: Translocates 4-amino-4-deoxy-L-arabinose-phosphoundecaprenol (alpha-L-Ara4N-phosphoundecaprenol) from the cytoplasmic to the periplasmic side of the inner membrane.
  Evidence for the pathway: by sequence model
Member: 2-dehydro-3-deoxyphosphooctonate aldolase, gene kdsA (E2348C_1338), UniProt B7UQA3, EC 2.5.1.55
  D-arabinose 5-phosphate + phosphoenolpyruvate + H2O = 3-deoxy-alpha-D-manno-2-octulosonate-8-phosphate + phosphate [RHEA:14053]
  Location: Cytoplasm
  Evidence for the pathway: by sequence model
Member: 3-deoxy-manno-octulosonate cytidylyltransferase, gene kdsB (E2348C_0911), UniProt B7UN04, EC 2.7.7.38
  3-deoxy-alpha-D-manno-oct-2-ulosonate + CTP = CMP-3-deoxy-beta-D-manno-octulosonate + diphosphate [RHEA:23448]
  Location: Cytoplasm
  Function: Activates KDO (a required 8-carbon sugar) for incorporation into bacterial lipopolysaccharide in Gram-negative bacteria.
  Evidence for the pathway: by sequence model
